# beta-mannosidase
KEGG ortholog K01192
Symbol: MANBA, manB
EC: 3.2.1.25

## Pathways
* Other glycan degradation (map00511)
* Lysosome (map04142)

## Diseases
* beta-Mannosidosis (H00140)
* Glycoproteinoses (H00422)

## Functional classification
* Enzymes > 3. Hydrolases > 3.2  Glycosylases > 3.2.1  Glycosidases, i.e. enzymes that hydrolyse O- and S-glycosyl compounds > 3.2.1.25  beta-mannosidase

## Genes in model organisms
* Homo sapiens (human): MANBA
* Mus musculus (house mouse): Manba
* Drosophila melanogaster (fruit fly): beta-Man
* Caenorhabditis elegans (nematode): C33G3.4
* Rattus norvegicus (rat): Manba
* Danio rerio (zebrafish): manba

## Cross-references
* GO: 0004567

## References
* Bauer S et al. Development and application of a suite of polysaccharide-degrading enzymes for analyzing plant cell walls. Proc Natl Acad Sci U S A 103:11417-22 (2006) doi:10.1073/pnas.0604632103
